Differences in baseline levels of metabolites in brain between sham-operated wild-type (WT) and HO-2-null mice under normoxia
Quantitative imaging mass spectroscopy reveals roles of heme oxygenase-2 for protecting against transhemispheric diaschisis in the brain ischemia. Shinichi Goto, et al. J Clin Biochem Nutr. 2018 Jul;63(1):70-79. PMC6064818, Fig. 2

Differences in baseline levels of metabolites in brain between sham-operated wild-type (WT) and HO-2-null mice under normoxia. Comparisons of metabolites in the sham-operated contralateral hemisphere of the brain between wild-type (WT) and HO-2-null mice. Total summation of metabolic intermediates belonging to glycolysis (solid red lines, ∑ glycolysis) and pentose phosphate pathway (solid blue lines, ∑ PPP) were significantly elevated in HO-2-null mice, while the sum of metabolites of TCA cycle (solid yellow lines, ∑ TCA) was unchanged. To be noted, the sum of metabolites leading to glutamate synthesis (dotted green lines, ∑ acetyl CoA~Glu) was significantly elevated in HO-2-null mice. On the other hand, the rest of the TCA intermediates (∑ succinyl CoA~malate) was not different between HO-2-null mice and wild type mice. G1P, glucose-1-phosphate; G6P, glucose-6-phosphate; F6P, fructose-6-phosphate; F1,6DP, fructose-1,6-biphosphate; 2,3DPG, 2,3-diphophoglycerate; 3PG, 3-phosphoglycerate; PEP, phosphoenolpyruvate; DHAP, dihydroxyacetone phosphate; 6PG, 6-phosphogluconate; RU5P, ribulose-5-phosphate; R5P, ribose-5-phosphate; S7P, sedoheptulose-7-phosphate; E4P, erythrose-4-phosphate; X5P, xylulose-5-phosphate, GA3P, glyceraldehyde-3-phosphate; TCA, tricarboxylic acid. *p<0.05 compared with WT using unpaired Student’s t test. Values are mean ± SE of 9 separate experiments, and the unit of all data is nmol/g tissue.
